Darapladib (JAN/USAN)
KEGG drug D03650

## Properties
Formula: C36H38F4N4O2S
Exact mass: 666.2652
Mol weight: 666.77

## Efficacy
Anti-atherosclerotic, Lipoprotein-associated phospholipase A2 (LP-PLA2) inhibitor

## Targets
PLA2G7 (LP-PLA2)

## Pathways of the targets
Ether lipid metabolism (hsa00565)

## Classification
Target-based classification of drugs > Enzymes > Hydrolases (EC3) > Carboxylic-ester hydrolases > PLA2G7 (LP-PLA2)

## Comment
Treatment of atherosclerosis

## Cross-references
CAS: 356057-34-6
PubChem: 17397748
PDB-CCD: 5HV[PDBj]
LigandBox: D03650
